SQSTM1 (Homo sapiens): relations recorded in PhosphoSitePlus

SQSTM1 has its phosphorylation controlled by CDK1 [PMID 16083285, 16565220, 16964243, 17287340, 18212344, 18491316 and 60 more]; CSNK1A1 [PMID 24886973, 25505069, 27245349, 27846364, 28537904, 28846113 and 20 more]; EGFR [PMID 20562096, 31931029]; LRRK2 [PMID 29519959]; MAPK12 [PMID 16083285, 16565220, 16964243, 17287340, 18212344, 18491316 and 60 more]; MAPK13 [PMID 16083285, 16565220, 16964243, 17287340, 18212344, 18491316 and 60 more]; PRKAA1 [PMID 21712546, 28655770]; PRKCD [PMID 24886973, 25505069, 27245349, 27846364, 28537904, 28846113 and 20 more]; TBK1 [PMID 17287340, 18669648, 19413330, 19415658, 19664995, 21413766 and 32 more]; ULK1 [PMID 22617229, 22921120, 24275569, 24886973, 25505069, 27035970 and 34 more].